Reaction: FADH2 (MNXM1105762) + cholate (MNXM1371683) + 2 H(+) (MNXM1) = FAD (MNXM1364149) + deoxycholate (MNXM738432) + H2O (WATER)
Mass and charge balanced.

The same reaction in each source database:
- KEGG: Deoxycholic acid + FAD + H2O <=> Cholic acid + FADH2
- Rhea: deoxycholate + FAD + H2O + H(+) = cholate + FADH2
- ModelSEED: H2O + FAD + Deoxycholate = Cholate + FADH2

Names: deoxycholate:FAD oxidoreductase (7alpha-dehydroxylating); 7alpha-dehydroxylase; R07220; bile acid 7-dehydroxylase; bile-acid 7alpha-dehydroxylase; cholate 7alpha-dehydroxylase; deoxycholate:NAD+ oxidoreductase
EC numbers: 1.17.99.5 (Transferred entry: 1.1.1.395)
Source identifiers: KEGG R07220, Rhea 16717, ModelSEED rxn04997
MetaNetX MNXR192210
